Reaction: N-retinylidene-N-retinylethanolamine = Iso-A2E(13-cis)
Mass and charge balanced.
Compounds:
- N-retinylidene-N-retinylethanolamine (MNXM114152; chebi:71980), C42H58NO, charge 1, SMILES CC1=C(/C=C/C(C)=C/C=C/C2=CC=[N+](CCO)C(/C=C(C)/C=C/C=C(C)/C=C/C3=C(C)CCCC3(C)C)=C2)C(C)(C)CCC1
- Iso-A2E(13-cis) (MNXM156892; biggM:CE5752), C42H58NO, charge 1, SMILES CC1=C(/C=C/C(C)=C/C=C/C2=CC(/C=C(C)\C=C\C=C(C)\C=C\C3=C(C)CCCC3(C)C)=[N+](CCO)C=C2)C(C)(C)CCC1

The same reaction in each source database:
- BiGG: Iso-A2E(13-cis) = N-retinylidene-N-retinylethanolamine
- VMH: N-retinylidene-N-retinylethanolamine => iso-A2E(13-cis)

Names: RE2138

Source identifiers: BiGG RE2138C, VMH RE2138C
MetaNetX MNXR103621
